Participants:
- cadaverine [cadaverine(2+)]: CHEBI:58384; formula C5H16N2, charge 2; SMILES [NH3+]CCCCC[NH3+]
- S-adenosyl 3-(methylsulfanyl)propylamine [S-adenosylmethioninaminium]: CHEBI:57443; formula C14H24N6O3S, charge 2; SMILES C[S+](CCC[NH3+])C[C@H]1O[C@@H](n2cnc3c(N)ncnc32)[C@H](O)[C@@H]1O
- aminopropylcadaverine [aminopropylcadaverine(3+)]: CHEBI:64858; formula C8H24N3, charge 3; SMILES [NH3+]CCCCC[NH2+]CCC[NH3+]
- S-methyl-5'-thioadenosine [5'-S-methyl-5'-thioadenosine]: CHEBI:17509; formula C11H15N5O3S, charge 0; SMILES CSC[C@H]1O[C@@H](n2cnc3c(N)ncnc32)[C@H](O)[C@@H]1O
- H(+) [hydron]: CHEBI:15378; formula H, charge 1; SMILES [H+]
Reaction SMILES (left to right): [NH3+]CCCCC[NH3+].C[S+](CCC[NH3+])C[C@H]1O[C@@H](N2C=NC3=C2N=CN=C3N)[C@H](O)[C@@H]1O>>[NH3+]CCCCC[NH2+]CCC[NH3+].CSC[C@H]1O[C@@H](N2C=NC3=C2N=CN=C3N)[C@H](O)[C@@H]1O.[H+]
Status: approved, chemically balanced.

Enzymes curated in Swiss-Prot (3 proteins, 3 organisms):
- Escherichia coli (strain K12): speE, Polyamine aminopropyltransferase (P09158; experimental; PMID:4572733)
- Pyrococcus furiosus (strain ATCC 43587 / DSM 3638 / JCM 8422 / Vc1): speE, Polyamine aminopropyltransferase (Q8U4G1; experimental; PMID:17545282)
- Thermococcus kodakarensis (strain ATCC BAA-918 / JCM 12380 / KOD1) (Pyrococcus kodakaraensis (strain KOD1)): speE, Polyamine aminopropyltransferase (Q5JFG9; experimental; PMID:20675472)

Literature: PMID:20675472, PMID:4572733, PMID:17545282

These participants make up RHEA:33387: cadaverine + S-adenosyl 3-(methylsulfanyl)propylamine = aminopropylcadaverine + S-methyl-5'-thioadenosine + H(+)
Gene Ontology function: GO:0043918 cadaverine aminopropyltransferase activity
Cross-references: EcoCyc RXN0-5217; MetaCyc RXN0-5217; KEGG R08359
